MNXR177999: cholesterol acyltransferase

Reaction: ACYL-COA (MNXM491059) + cholesterol (MNXM726122) = Cholesterol-esters (MNXM499404) + CoA (MNXM727276)
Not balanced or not checked.
EC numbers: 2.3.1.26 (sterol O-acyltransferase)

The same reaction in each source database:
- ModelSEED rxn27222 (cholesterol acyltransferase; ACAT; STEROL-O-ACYLTRANSFERASE-RXN.c; acyl coenzyme A-cholesterol-O-acyltransferase; acyl-CoA:cholesterol O-acyltransferase; acyl-CoA:cholesterol acyltransferase; acylcoenzyme A:cholesterol O-acyltransferase; cholesterol ester synthase; cholesterol ester synthetase; cholesteryl ester synthetase; sterol O-acyltransferase; sterol-ester synthase; sterol-ester synthetase): Cholesterol + ACYL-COA = CoA + Cholesterol-esters
